Left side:
- L-aspartate [L-aspartate(1−)] (outside): CHEBI:29991; formula C4H6NO4, charge -1; SMILES [NH3+][C@@H](CC(=O)[O-])C(=O)[O-]
- 3 x Na(+) [sodium(1+)] (outside): CHEBI:29101; formula Na, charge 1; SMILES [Na+]
Right side:
- L-aspartate [L-aspartate(1−)] (inside): CHEBI:29991; formula C4H6NO4, charge -1; SMILES [NH3+][C@@H](CC(=O)[O-])C(=O)[O-]
- 3 x Na(+) [sodium(1+)] (inside): CHEBI:29101; formula Na, charge 1; SMILES [Na+]
Reaction SMILES (left to right): [NH3+][C@@H](CC(=O)[O-])C(=O)[O-].[Na+].[Na+].[Na+]>>[NH3+][C@@H](CC(=O)[O-])C(=O)[O-].[Na+].[Na+].[Na+]
Status: approved, transport across a membrane, chemically balanced.

Enzymes curated in Swiss-Prot (1 proteins, 1 organisms):
- Pyrococcus horikoshii (strain ATCC 700860 / DSM 12428 / JCM 9974 / NBRC 100139 / OT-3): PH1295, Sodium-aspartate symporter Glt(Ph) (O59010; physiological direction left-to-right; experimental; PMID:20349989, PMID:23563139, PMID:30255846, PMID:33208356, PMID:17230192, PMID:17435767, PMID:19380583, PMID:25652997)

Literature: PMID:26485255, PMID:19380583, PMID:20349989

These participants make up RHEA:85947: L-aspartate(out) + 3 Na(+)(out) = L-aspartate(in) + 3 Na(+)(in)
